Kinase: SRPK1
Species: turkey
Database: PhosphoSitePlus kinase-substrate dataset
Notation: residue and position, then seven residues on each side, with modifiable residues in lower case

Substrates (1):
- LBR: S78 SPSRRSRsRsRsRsP (in vitro, human kinase); S84 RsRsRsRsPGRPAKG (in vitro, human kinase); S82 RSRsRsRsRsPGRPA (in vitro, human kinase); S80 SRRSRsRsRsRsPGR (in vitro, human kinase)
